Pathway figure: Identification of Dose-Dependent DNA Damage and Repair Responses From Subchronic Exposure to 1,4-Dioxane in Mice Using a Systems Analysis Approach
Paper: Identification of Dose-Dependent DNA Damage and Repair Responses From Subchronic Exposure to 1,4-Dioxane in Mice Using a Systems Analysis Approach. Georgia Charkoftaki, et al. Toxicol Sci. 2021 Oct;183(2):338-351. PMC8921626, F4
Candidate Homo sapiens genes, from OCR of the figure and alias matching: GSTP1, DDIAS, BTG2, PHLDA3, PPP1R10, UGT1A1, ID1, CCNG1, AOX1

Caption: Pathway overrepresentation analyses in 1,4-DX-exposed mice. Ingenuity pathway analyses were conducted on the 65 genes that were differentially expressed in the livers of mice exposed to 5000 mg/L 1,4-DX in drinking water for 4 weeks. Pathways shown to be enriched included those involved in DNA damage response (p = 8.1E-7) and repair (p = 1.0E-2), and hepatocellular carcinoma (p = 2.2E-4). Molecules in red have increased expression in 1,4-DX-exposed mice, whereas green molecules are decreased. Blue dashed lines indicate a predicted inhibitory effect, whereas orange dashed lines indicate predicted activation. Gray lines mean that the effect cannot be predicted. The darker the color, the greater the fold change in DEGs between 1,4-DX-exposed and control mice. PHLDA3; Pleckstrin homology-like domain family A member 3, DDIAS; DNA damage-induced apoptosis suppressor, GSTP1; glutathione S-transferase pi 1, PPPLR10; protein phosphatase 1 regulatory subunit 10, BTG2; BTG anti-proliferation factor, ID1; inhibitor of DNA binding 1, AOX1; aldehyde oxidase 1, CCNG1; cyclin G1, UGT1A1; UDP glucuronosyltransferase family 1 member A1.
